Regulog: SMK_box_riboswitch - Lactobacillaceae
Species: Lactobacillaceae
Database: RegPrecise 3
Biological process: Methionine metabolism
Effector: S-adenosylmethionine
Regulator family: RF01767
Regulator type: RNA regulatory element
Genomes: Lactobacillus plantarum WCFS1 (1 genes); Lactobacillus johnsonii NCC 533 (1 genes); Lactobacillus acidophilus NCFM (1 genes); Pediococcus pentosaceus ATCC 25745 (1 genes); Lactobacillus sakei subsp. sakei 23K (1 genes); Lactobacillus delbrueckii subsp. bulgaricus ATCC BAA-365 (1 genes); Lactobacillus casei ATCC 334 (1 genes); Lactobacillus fermentum IFO 3956 (1 genes); Lactobacillus salivarius subsp. salivarius UCC118 (1 genes); Lactobacillus brevis ATCC 367 (1 genes); Lactobacillus helveticus DPC 4571 (1 genes); Lactobacillus reuteri JCM 1112 (1 genes); Lactobacillus rhamnosus GG (1 genes)

Regulated gene orthologs, most conserved first:
- metK (S-adenosylmethionine synthetase (EC 2.5.1.6)): 13 of 13 genomes (lp_1301, LJ0677, LBA1622, PEPE_0641, LSA0468, LBUL_1455, LSEI_0877, LAF_1358, LSL_0441, LVIS_1523, lhv_1731, LAR_1229, LGG_00842)
